Equation: (2R,3R)-2,3-dihydroxy-3-methylpentanoate = (S)-3-methyl-2-oxopentanoate + H2O
Left side:
- (2R,3R)-2,3-dihydroxy-3-methylpentanoate: CHEBI:49258; formula C6H11O4, charge -1; SMILES CC[C@@](C)(O)[C@@H](O)C(=O)[O-]
Right side:
- (S)-3-methyl-2-oxopentanoate [(S)-3-methyl-2-oxovalerate]: CHEBI:35146; formula C6H9O3, charge -1; SMILES CC[C@H](C)C(=O)C(=O)[O-]
- H2O [water]: CHEBI:15377; formula H2O, charge 0; SMILES O
Reaction SMILES (left to right): CC[C@@](C)(O)[C@@H](O)C(=O)[O-]>>CC[C@H](C)C(=O)C(=O)[O-].[H]O[H]
Status: approved, chemically balanced.

Enzymes curated in Swiss-Prot (584 proteins, 566 organisms):
- Escherichia coli (strain K12): ilvD (P05791; physiological direction left-to-right; experimental; PMID:13727223)
- Acaryochloris marina (strain MBIC 11017): ilvD (B0CEN4; physiological direction left-to-right; by sequence model)
- Acetivibrio thermocellus (strain ATCC 27405 / DSM 1237 / JCM 9322 / NBRC 103400 / NCIMB 10682 / NRRL B-4536 / VPI 7372) (Clostridium thermocellum): ilvD (A3DIY3; physiological direction left-to-right; by sequence model)
- Acidiphilium cryptum (strain JF-5): ilvD (A5FXD0; physiological direction left-to-right; by sequence model)
- Acidothermus cellulolyticus (strain ATCC 43068 / DSM 8971 / 11B): ilvD (A0LSR8; physiological direction left-to-right; by sequence model)
- Acinetobacter baumannii (strain AB0057): ilvD (B7I2C2; physiological direction left-to-right; by sequence model)
- Acinetobacter baumannii (strain AB307-0294): ilvD (B7GUZ8; physiological direction left-to-right; by sequence model)
- Acinetobacter baumannii (strain ACICU): ilvD (B2I2H6; physiological direction left-to-right; by sequence model)
- Acinetobacter baumannii (strain ATCC 17978 / DSM 105126 / CIP 53.77 / LMG 1025 / NCDC KC755 / 5377): ilvD (A3MAA0; physiological direction left-to-right; by sequence model)
- Acinetobacter baumannii (strain AYE): ilvD (B0VAE1; physiological direction left-to-right; by sequence model)
- Acinetobacter baumannii (strain SDF): ilvD (B0VQ11; physiological direction left-to-right; by sequence model)
- Acinetobacter baylyi (strain ATCC 33305 / BD413 / ADP1): ilvD2 (Q6F6Q0; physiological direction left-to-right; by sequence model); ilvD1 (Q6FCR9; physiological direction left-to-right; by sequence model)
- Actinobacillus pleuropneumoniae serotype 3 (strain JL03): ilvD (B0BS03; physiological direction left-to-right; by sequence model)
- Actinobacillus pleuropneumoniae serotype 5b (strain L20): ilvD (A3MYG9; physiological direction left-to-right; by sequence model)
- Actinobacillus pleuropneumoniae serotype 7 (strain AP76): ilvD (B3GZT6; physiological direction left-to-right; by sequence model)
- Actinobacillus succinogenes (strain ATCC 55618 / DSM 22257 / CCUG 43843 / 130Z): ilvD (A6VLE6; physiological direction left-to-right; by sequence model)
- Aeromonas hydrophila subsp. hydrophila (strain ATCC 7966 / DSM 30187 / BCRC 13018 / CCUG 14551 / JCM 1027 / KCTC 2358 / NCIMB 9240 / NCTC 8049): ilvD (A0KQS4; physiological direction left-to-right; by sequence model)
- Aeromonas salmonicida (strain A449): ilvD (A4SHE9; physiological direction left-to-right; by sequence model)
- Aeropyrum pernix (strain ATCC 700893 / DSM 11879 / JCM 9820 / NBRC 100138 / K1): ilvD (Q9YG88; physiological direction left-to-right; by sequence model)
- Agathobacter rectalis (strain ATCC 33656 / DSM 3377 / JCM 17463 / KCTC 5835 / VPI 0990) (Eubacterium rectale): ilvD (C4ZAW6; physiological direction left-to-right; by sequence model)
- Agrobacterium fabrum (strain C58 / ATCC 33970) (Agrobacterium tumefaciens (strain C58)): ilvD (Q8UE43; physiological direction left-to-right; by sequence model)
- Akkermansia muciniphila (strain ATCC BAA-835 / DSM 22959 / JCM 33894 / BCRC 81048 / CCUG 64013 / CIP 107961 / Muc): ilvD (B2UR52; physiological direction left-to-right; by sequence model)
- Albidiferax ferrireducens (strain ATCC BAA-621 / DSM 15236 / T118) (Rhodoferax ferrireducens): ilvD (Q21X56; physiological direction left-to-right; by sequence model)
- Aliarcobacter butzleri (strain RM4018) (Arcobacter butzleri): ilvD (A8EWJ4; physiological direction left-to-right; by sequence model)
- Aliivibrio fischeri (strain ATCC 700601 / ES114) (Vibrio fischeri): ilvD (Q5E1P2; physiological direction left-to-right; by sequence model)
- Aliivibrio fischeri (strain MJ11) (Vibrio fischeri): ilvD (B5FCY6; physiological direction left-to-right; by sequence model)
- Anaeromyxobacter dehalogenans (strain 2CP-C): ilvD (Q2IH17; physiological direction left-to-right; by sequence model)
- Anaeromyxobacter dehalogenans (strain ATCC BAA-258 / DSM 21875 / 2CP-1): ilvD (B8JAT1; physiological direction left-to-right; by sequence model)
- Anaeromyxobacter sp. (strain Fw109-5): ilvD (A7HIA1; physiological direction left-to-right; by sequence model)
- Anaeromyxobacter sp. (strain K): ilvD (B4UI29; physiological direction left-to-right; by sequence model)
- Aquifex aeolicus (strain VF5): ilvD (O67009; physiological direction left-to-right; by sequence model)
- Arabidopsis thaliana (Mouse-ear cress): DHAD (Q9LIR4; physiological direction left-to-right; by similarity)
- Archaeoglobus fulgidus (strain ATCC 49558 / DSM 4304 / JCM 9628 / NBRC 100126 / VC-16): ilvD (O29248; physiological direction left-to-right; by sequence model)
- Aromatoleum aromaticum (strain DSM 19018 / LMG 30748 / EbN1) (Azoarcus sp. (strain EbN1)): ilvD3 (Q5NY71; physiological direction left-to-right; by sequence model); ilvD2 (Q5P6F1; physiological direction left-to-right; by sequence model); ilvD1 (Q5P8J4; physiological direction left-to-right; by sequence model)
- Arthrobacter sp. (strain FB24): ilvD (A0JXZ9; physiological direction left-to-right; by sequence model)
- Aspergillus fumigatus (strain ATCC MYA-4609 / CBS 101355 / FGSC A1100 / Af293) (Neosartorya fumigata): ilvC (Q4X099; physiological direction left-to-right; by similarity)
- Aspergillus terreus (strain NIH 2624 / FGSC A1156): astD (Q0CPG9; physiological direction left-to-right; by similarity)
- Azoarcus olearius: ilvD (A1K344; physiological direction left-to-right; by sequence model)
- Azobacteroides pseudotrichonymphae genomovar. CFP2: ilvD (B6YQV1; physiological direction left-to-right; by sequence model)
- Azorhizobium caulinodans (strain ATCC 43989 / DSM 5975 / JCM 20966 / LMG 6465 / NBRC 14845 / NCIMB 13405 / ORS 571): ilvD (A8IES7; physiological direction left-to-right; by sequence model)
- Azotobacter vinelandii (strain DJ / ATCC BAA-1303): ilvD (C1DI94; physiological direction left-to-right; by sequence model)
- Bacillus anthracis: ilvD (Q81S26; physiological direction left-to-right; by sequence model)
- Bacillus anthracis (strain A0248): ilvD (C3P6S2; physiological direction left-to-right; by sequence model)
- Bacillus anthracis (strain CDC 684 / NRRL 3495): ilvD (C3L6P6; physiological direction left-to-right; by sequence model)
- Bacillus cereus (strain 03BB102): ilvD (C1EPL6; physiological direction left-to-right; by sequence model)
- Bacillus cereus (strain AH187): ilvD (B7HMM7; physiological direction left-to-right; by sequence model)
- Bacillus cereus (strain AH820): ilvD (B7JJG8; physiological direction left-to-right; by sequence model)
- Bacillus cereus (strain ATCC 10987 / NRS 248): ilvD (Q9XBI3; physiological direction left-to-right; by sequence model)
- Bacillus cereus (strain ATCC 14579 / DSM 31 / CCUG 7414 / JCM 2152 / NBRC 15305 / NCIMB 9373 / NCTC 2599 / NRRL B-3711): ilvD (Q81F26; physiological direction left-to-right; by sequence model)
- Bacillus cereus (strain B4264): ilvD (B7HIP0; physiological direction left-to-right; by sequence model)
- Bacillus cereus (strain G9842): ilvD (B7IS44; physiological direction left-to-right; by sequence model)
- Bacillus cereus (strain Q1): ilvD (B9IX72; physiological direction left-to-right; by sequence model)
- Bacillus cereus (strain ZK / E33L): ilvD (Q63CV3; physiological direction left-to-right; by sequence model)
- Bacillus cytotoxicus (strain DSM 22905 / CIP 110041 / 391-98 / NVH 391-98): ilvD (A7GNQ7; physiological direction left-to-right; by sequence model)
- Bacillus licheniformis (strain ATCC 14580 / DSM 13 / JCM 2505 / CCUG 7422 / NBRC 12200 / NCIMB 9375 / NCTC 10341 / NRRL NRS-1264 / Gibson 46): ilvD (Q65IB0; physiological direction left-to-right; by sequence model)
- Bacillus mycoides (strain KBAB4) (Bacillus weihenstephanensis): ilvD (A9VPN7; physiological direction left-to-right; by sequence model)
- Bacillus pumilus (strain SAFR-032): ilvD (A8FEC5; physiological direction left-to-right; by sequence model)
- Bacillus subtilis (strain 168): ilvD (P51785; physiological direction left-to-right; by sequence model)
- Bacillus thuringiensis (strain Al Hakam): ilvD (A0RCL3; physiological direction left-to-right; by sequence model)
- Bacillus thuringiensis subsp. konkukian (strain 97-27): ilvD (Q6HKA0; physiological direction left-to-right; by sequence model)
- Bacillus velezensis (strain DSM 23117 / BGSC 10A6 / LMG 26770 / FZB42) (Bacillus amyloliquefaciens subsp. plantarum): ilvD (A7Z5T7; physiological direction left-to-right; by sequence model)
- Bacteroides fragilis (strain ATCC 25285 / DSM 2151 / CCUG 4856 / JCM 11019 / LMG 10263 / NCTC 9343 / Onslow / VPI 2553 / EN-2): ilvD (Q5L9I8; physiological direction left-to-right; by sequence model)
- Bacteroides fragilis (strain YCH46): ilvD (Q64PS6; physiological direction left-to-right; by sequence model)
- Bacteroides thetaiotaomicron (strain ATCC 29148 / DSM 2079 / JCM 5827 / CCUG 10774 / NCTC 10582 / VPI-5482 / E50): ilvD (Q8A608; physiological direction left-to-right; by sequence model)
- Bartonella henselae (strain ATCC 49882 / DSM 28221 / CCUG 30454 / Houston 1) (Rochalimaea henselae): ilvD (Q6G543; physiological direction left-to-right; by sequence model)
- Bartonella tribocorum (strain DSM 28219 / CCUG 45778 / CIP 105476 / IBS 506): ilvD (A9ILS3; physiological direction left-to-right; by sequence model)
- Beijerinckia indica subsp. indica (strain ATCC 9039 / DSM 1715 / NCIMB 8712): ilvD (B2IJH6; physiological direction left-to-right; by sequence model)
- Bifidobacterium adolescentis (strain ATCC 15703 / DSM 20083 / NCTC 11814 / E194a): ilvD (A1A0T7; physiological direction left-to-right; by sequence model)
- Bifidobacterium longum (strain NCC 2705): ilvD (Q8G3H2; physiological direction left-to-right; by sequence model)
- Bifidobacterium longum subsp. infantis (strain ATCC 15697 / DSM 20088 / JCM 1222 / NCTC 11817 / S12): ilvD (B7GUP9; physiological direction left-to-right; by sequence model)
- Blochmanniella floridana: ilvD (Q7VRL8; physiological direction left-to-right; by sequence model)
- Blochmanniella pennsylvanica (strain BPEN): ilvD (Q491Z0; physiological direction left-to-right; by sequence model)
- Bordetella avium (strain 197N): ilvD (Q2KZT7; physiological direction left-to-right; by sequence model)
- Bordetella bronchiseptica (strain ATCC BAA-588 / NCTC 13252 / RB50) (Alcaligenes bronchisepticus): ilvD3 (Q7WFQ5; physiological direction left-to-right; by sequence model); ilvD2 (Q7WJP7; physiological direction left-to-right; by sequence model); ilvD1 (Q7WQA2; physiological direction left-to-right; by sequence model)
- Bordetella parapertussis (strain 12822 / ATCC BAA-587 / NCTC 13253): ilvD2 (Q7W497; physiological direction left-to-right; by sequence model); ilvD1 (Q7WC98; physiological direction left-to-right; by sequence model)
- Bordetella pertussis (strain Tohama I / ATCC BAA-589 / NCTC 13251): ilvD2 (Q7VUN6; physiological direction left-to-right; by sequence model); ilvD1 (Q7W069; physiological direction left-to-right; by sequence model)
- Bradyrhizobium diazoefficiens (strain JCM 10833 / BCRC 13528 / IAM 13628 / NBRC 14792 / USDA 110): ilvD3 (Q89HA2; physiological direction left-to-right; by sequence model); ilvD2 (Q89KY5; physiological direction left-to-right; by sequence model); ilvD1 (Q89LK8; physiological direction left-to-right; by sequence model)
- Brucella abortus (strain 2308): ilvD (Q2YNW9; physiological direction left-to-right; by sequence model)
- Brucella abortus (strain S19): ilvD (B2S7Z5; physiological direction left-to-right; by sequence model)
- Brucella abortus biovar 1 (strain 9-941): ilvD (Q57FS2; physiological direction left-to-right; by sequence model)
- Brucella anthropi (strain ATCC 49188 / DSM 6882 / CCUG 24695 / JCM 21032 / LMG 3331 / NBRC 15819 / NCTC 12168 / Alc 37) (Ochrobactrum anthropi): ilvD (A6WV39; physiological direction left-to-right; by sequence model)
- Brucella canis (strain ATCC 23365 / NCTC 10854 / RM-666): ilvD (A9M6V2; physiological direction left-to-right; by sequence model)
- Brucella melitensis biotype 1 (strain ATCC 23456 / CCUG 17765 / NCTC 10094 / 16M): ilvD (Q8YEN0; physiological direction left-to-right; by sequence model)
- Brucella melitensis biotype 2 (strain ATCC 23457): ilvD (C0RGF9; physiological direction left-to-right; by sequence model)
- Brucella ovis (strain ATCC 25840 / 63/290 / NCTC 10512): ilvD (A5VN43; physiological direction left-to-right; by sequence model)
- Brucella suis (strain ATCC 23445 / NCTC 10510): ilvD (B0CIL1; physiological direction left-to-right; by sequence model)
- Brucella suis biovar 1 (strain 1330): ilvD (Q8G353; physiological direction left-to-right; by sequence model)
- Buchnera aphidicola subsp. Acyrthosiphon pisum (strain 5A): ilvD (B8D8F8; physiological direction left-to-right; by sequence model)
- Buchnera aphidicola subsp. Acyrthosiphon pisum (strain APS) (Acyrthosiphon pisum symbiotic bacterium): ilvD (P57656; physiological direction left-to-right; by sequence model)
- Buchnera aphidicola subsp. Acyrthosiphon pisum (strain Tuc7): ilvD (B8D8B5; physiological direction left-to-right; by sequence model)
- Buchnera aphidicola subsp. Baizongia pistaciae (strain Bp): ilvD (P59426; physiological direction left-to-right; by sequence model)
- Buchnera aphidicola subsp. Cinara cedri (strain Cc): ilvD (Q056W3; physiological direction left-to-right; by sequence model)
- Buchnera aphidicola subsp. Diuraphis noxia: ilvD (Q9RQ56; physiological direction left-to-right; by sequence model)
- Buchnera aphidicola subsp. Melaphis rhois: ilvD (Q9RQ48; physiological direction left-to-right; by sequence model)
- Buchnera aphidicola subsp. Schizaphis graminum (strain Sg): ilvD (O51887; physiological direction left-to-right; by sequence model)
- Buchnera aphidicola subsp. Schlechtendalia chinensis: ilvD (Q9RQ52; physiological direction left-to-right; by sequence model)
- Burkholderia lata (strain ATCC 17760 / DSM 23089 / LMG 22485 / NCIMB 9086 / R18194 / 383): ilvD1 (Q394V3; physiological direction left-to-right; by sequence model); ilvD2 (Q39DS9; physiological direction left-to-right; by sequence model)
- Burkholderia mallei (strain ATCC 23344): ilvD (Q62LG7; physiological direction left-to-right; by sequence model)
- Burkholderia mallei (strain NCTC 10229): ilvD (A2SAC7; physiological direction left-to-right; by sequence model)
- Burkholderia mallei (strain NCTC 10247): ilvD (A3MLQ5; physiological direction left-to-right; by sequence model)
- Burkholderia mallei (strain SAVP1): ilvD (A1V5Z0; physiological direction left-to-right; by sequence model)
- Burkholderia pseudomallei (strain 1106a): ilvD (A3NSI6; physiological direction left-to-right; by sequence model)
- Burkholderia pseudomallei (strain 1710b): ilvD (Q3JV12; physiological direction left-to-right; by sequence model)
- Burkholderia pseudomallei (strain 668): ilvD (A3N6U9; physiological direction left-to-right; by sequence model)
- Burkholderia pseudomallei (strain K96243): ilvD (Q63WB9; physiological direction left-to-right; by sequence model)
- Burkholderia thailandensis (strain ATCC 700388 / DSM 13276 / CCUG 48851 / CIP 106301 / E264): ilvD (Q2T0B6; physiological direction left-to-right; by sequence model)
- Burkholderia vietnamiensis (strain G4 / LMG 22486) (Burkholderia cepacia (strain R1808)): ilvD (A4JN03; physiological direction left-to-right; by sequence model)
- Caldanaerobacter subterraneus subsp. tengcongensis (strain DSM 15242 / JCM 11007 / NBRC 100824 / MB4) (Thermoanaerobacter tengcongensis): ilvD (Q8RDJ9; physiological direction left-to-right; by sequence model)
- Caldicellulosiruptor bescii (strain ATCC BAA-1888 / DSM 6725 / KCTC 15123 / Z-1320) (Anaerocellum thermophilum): ilvD (B9MPM8; physiological direction left-to-right; by sequence model)
- Caldicellulosiruptor saccharolyticus (strain ATCC 43494 / DSM 8903 / Tp8T 6331): ilvD (A4XHR9; physiological direction left-to-right; by sequence model)
- Campylobacter curvus (strain 525.92): ilvD (A7GVT2; physiological direction left-to-right; by sequence model)
- Campylobacter fetus subsp. fetus (strain 82-40): ilvD (A0RRN7; physiological direction left-to-right; by sequence model)
- Campylobacter hominis (strain ATCC BAA-381 / DSM 21671 / CCUG 45161 / LMG 19568 / NCTC 13146 / CH001A): ilvD (A7I439; physiological direction left-to-right; by sequence model)
- Campylobacter jejuni (strain RM1221): ilvD (Q5HXE4; physiological direction left-to-right; by sequence model)
- Campylobacter jejuni subsp. doylei (strain ATCC BAA-1458 / RM4099 / 269.97): ilvD (A7H1A6; physiological direction left-to-right; by sequence model)
- Campylobacter jejuni subsp. jejuni serotype O:2 (strain ATCC 700819 / NCTC 11168): ilvD (Q9PJ98; physiological direction left-to-right; by sequence model)
- Campylobacter jejuni subsp. jejuni serotype O:23/36 (strain 81-176): ilvD (A1VX91; physiological direction left-to-right; by sequence model)
- Campylobacter jejuni subsp. jejuni serotype O:6 (strain 81116 / NCTC 11828): ilvD (A8FJH6; physiological direction left-to-right; by sequence model)
- Campylobacter lari (strain RM2100 / D67 / ATCC BAA-1060): ilvD (B9KE56; physiological direction left-to-right; by sequence model)
- Carboxydothermus hydrogenoformans (strain ATCC BAA-161 / DSM 6008 / Z-2901): ilvD (Q3AER0; physiological direction left-to-right; by sequence model)
- Caulobacter vibrioides (strain ATCC 19089 / CIP 103742 / CB 15) (Caulobacter crescentus): ilvD (P55186; physiological direction left-to-right; by sequence model)
- Caulobacter vibrioides (strain NA1000 / CB15N) (Caulobacter crescentus): ilvD (B8H367; physiological direction left-to-right; by sequence model)
- Cellvibrio japonicus (strain Ueda107) (Pseudomonas fluorescens subsp. cellulosa): ilvD (B3PIW6; physiological direction left-to-right; by sequence model)
- Cereibacter sphaeroides (strain ATCC 17023 / DSM 158 / JCM 6121 / CCUG 31486 / LMG 2827 / NBRC 12203 / NCIMB 8253 / ATH 2.4.1.) (Rhodobacter sphaeroides): ilvD (Q3IXP4; physiological direction left-to-right; by sequence model)
- Cereibacter sphaeroides (strain ATCC 17029 / ATH 2.4.9) (Rhodobacter sphaeroides): ilvD (A3PRB5; physiological direction left-to-right; by sequence model)
- Chlorobaculum parvum (strain DSM 263 / NCIMB 8327) (Chlorobium vibrioforme subsp. thiosulfatophilum): ilvD (B3QMA2; physiological direction left-to-right; by sequence model)
- Chlorobaculum tepidum (strain ATCC 49652 / DSM 12025 / NBRC 103806 / TLS) (Chlorobium tepidum): ilvD (Q8KER4; physiological direction left-to-right; by sequence model)
- Chlorobium chlorochromatii (strain CaD3): ilvD (Q3APB9; physiological direction left-to-right; by sequence model)
- Chlorobium limicola (strain DSM 245 / NBRC 103803 / 6330): ilvD (B3EHP3; physiological direction left-to-right; by sequence model)
- Chlorobium luteolum (strain DSM 273 / BCRC 81028 / 2530) (Pelodictyon luteolum): ilvD (Q3B589; physiological direction left-to-right; by sequence model)
- Chlorobium phaeobacteroides (strain DSM 266 / SMG 266 / 2430): ilvD (A1BES8; physiological direction left-to-right; by sequence model)
- Chlorobium phaeovibrioides (strain DSM 265 / 1930) (Prosthecochloris vibrioformis (strain DSM 265)): ilvD (A4SFC2; physiological direction left-to-right; by sequence model)
- Chloroflexus aggregans (strain MD-66 / DSM 9485): ilvD (B8G762; physiological direction left-to-right; by sequence model)
- Chloroflexus aurantiacus (strain ATCC 29364 / DSM 637 / Y-400-fl): ilvD (B9LM83; physiological direction left-to-right; by sequence model)
- Chloroflexus aurantiacus (strain ATCC 29366 / DSM 635 / J-10-fl): ilvD (A9WF68; physiological direction left-to-right; by sequence model)
- Chloroherpeton thalassium (strain ATCC 35110 / GB-78): ilvD (B3QSP3; physiological direction left-to-right; by sequence model)
- Chromobacterium violaceum (strain ATCC 12472 / DSM 30191 / JCM 1249 / CCUG 213 / NBRC 12614 / NCIMB 9131 / NCTC 9757 / MK): ilvD (Q7NYJ7; physiological direction left-to-right; by sequence model)
- Chromohalobacter israelensis (strain ATCC BAA-138 / DSM 3043 / CIP 106854 / NCIMB 13768 / 1H11) (Chromohalobacter salexigens): ilvD (Q1QU47; physiological direction left-to-right; by sequence model)
- Citrifermentans bemidjiense (strain ATCC BAA-1014 / DSM 16622 / JCM 12645 / Bem) (Geobacter bemidjiensis): ilvD (B5EHV2; physiological direction left-to-right; by sequence model)
- Clavibacter michiganensis subsp. michiganensis (strain NCPPB 382): ilvD (A5CPY3; physiological direction left-to-right; by sequence model)
- Clavibacter sepedonicus (Clavibacter michiganensis subsp. sepedonicus): ilvD (B0RIN3; physiological direction left-to-right; by sequence model)
- Clostridium acetobutylicum (strain ATCC 824 / DSM 792 / JCM 1419 / IAM 19013 / LMG 5710 / NBRC 13948 / NRRL B-527 / VKM B-1787 / 2291 / W): ilvD (Q97EE3; physiological direction left-to-right; by sequence model)
- Clostridium beijerinckii (strain ATCC 51743 / NCIMB 8052) (Clostridium acetobutylicum): ilvD (A6LTK6; physiological direction left-to-right; by sequence model)
- Clostridium botulinum (strain Alaska E43 / Type E3): ilvD (B2UYT6; physiological direction left-to-right; by sequence model)
- Clostridium botulinum (strain Eklund 17B / Type B): ilvD (B2TIR2; physiological direction left-to-right; by sequence model)
- Clostridium kluyveri (strain ATCC 8527 / DSM 555 / NBRC 12016 / NCIMB 10680 / K1): ilvD (A5N8V4; physiological direction left-to-right; by sequence model)
- Clostridium kluyveri (strain NBRC 12016): ilvD (B9E299; physiological direction left-to-right; by sequence model)
- Clostridium novyi (strain NT): ilvD (A0Q0E8; physiological direction left-to-right; by sequence model)
- Clostridium pasteurianum: ilvD (P31959; physiological direction left-to-right; by similarity)
- Colwellia psychrerythraea (strain 34H / ATCC BAA-681) (Vibrio psychroerythus): ilvD (Q47UN7; physiological direction left-to-right; by sequence model)
- Corynebacterium aurimucosum (strain ATCC 700975 / DSM 44827 / CIP 107346 / CN-1) (Corynebacterium nigricans): ilvD (C3PFW7; physiological direction left-to-right; by sequence model)
- Corynebacterium diphtheriae (strain ATCC 700971 / NCTC 13129 / Biotype gravis): ilvD (Q6NHN6; physiological direction left-to-right; by sequence model)
- Corynebacterium efficiens (strain DSM 44549 / YS-314 / AJ 12310 / JCM 11189 / NBRC 100395): ilvD2 (Q8FMR1; physiological direction left-to-right; by sequence model); ilvD1 (Q8FPX6; physiological direction left-to-right; by sequence model)
- Corynebacterium glutamicum (strain ATCC 13032 / DSM 20300 / JCM 1318 / BCRC 11384 / CCUG 27702 / LMG 3730 / NBRC 12168 / NCIMB 10025 / NRRL B-2784 / 534): ilvD (Q8NQZ9; physiological direction left-to-right; by sequence model)
- Corynebacterium glutamicum (strain R): ilvD (A4QDM9; physiological direction left-to-right; by sequence model)
- Corynebacterium jeikeium (strain K411): ilvD (Q4JUN3; physiological direction left-to-right; by sequence model)
- Corynebacterium kroppenstedtii (strain DSM 44385 / JCM 11950 / CIP 105744 / CCUG 35717): ilvD (C4LJI1; physiological direction left-to-right; by sequence model)
- Crocosphaera subtropica (strain ATCC 51142 / BH68) (Cyanothece sp. (strain ATCC 51142)): ilvD (B1WTN3; physiological direction left-to-right; by sequence model)
- Cupriavidus pinatubonensis (strain JMP 134 / LMG 1197) (Cupriavidus necator (strain JMP 134)): ilvD2 (Q46YI9; physiological direction left-to-right; by sequence model); ilvD1 (Q475B2; physiological direction left-to-right; by sequence model)
- Cytophaga hutchinsonii (strain ATCC 33406 / DSM 1761 / CIP 103989 / NBRC 15051 / NCIMB 9469 / D465): ilvD (Q11NN5; physiological direction left-to-right; by sequence model)
- Dechloromonas aromatica (strain RCB): ilvD (Q47JC0; physiological direction left-to-right; by sequence model)
- Dehalococcoides mccartyi (strain ATCC BAA-2100 / JCM 16839 / KCTC 5957 / BAV1): ilvD (A5FR35; physiological direction left-to-right; by sequence model)
- Dehalococcoides mccartyi (strain ATCC BAA-2266 / KCTC 15142 / 195) (Dehalococcoides ethenogenes (strain 195)): ilvD (Q3Z888; physiological direction left-to-right; by sequence model)
- Dehalococcoides mccartyi (strain CBDB1): ilvD (Q3ZXH9; physiological direction left-to-right; by sequence model)
- Deinococcus geothermalis (strain DSM 11300 / CIP 105573 / AG-3a): ilvD (Q1IYZ8; physiological direction left-to-right; by sequence model)
- Deinococcus radiodurans (strain ATCC 13939 / DSM 20539 / JCM 16871 / CCUG 27074 / LMG 4051 / NBRC 15346 / NCIMB 9279 / VKM B-1422 / R1): ilvD (Q9RV97; physiological direction left-to-right; by sequence model)
- Desulfatibacillum aliphaticivorans: ilvD (B8FHH7; physiological direction left-to-right; by sequence model)
- Desulfitobacterium hafniense (strain DSM 10664 / DCB-2): ilvD (B8FU95; physiological direction left-to-right; by sequence model)
- Desulforudis audaxviator (strain MP104C): ilvD (B1I250; physiological direction left-to-right; by sequence model)
- Desulfosudis oleivorans (strain DSM 6200 / JCM 39069 / Hxd3) (Desulfococcus oleovorans): ilvD (A8ZTQ7; physiological direction left-to-right; by sequence model)
- Dinoroseobacter shibae (strain DSM 16493 / NCIMB 14021 / DFL 12): ilvD (A8LKN5; physiological direction left-to-right; by sequence model)
- Ectopseudomonas mendocina (strain ymp) (Pseudomonas mendocina): ilvD (A4Y036; physiological direction left-to-right; by sequence model)
- Edwardsiella ictaluri (strain 93-146): ilvD (C5BBA5; physiological direction left-to-right; by sequence model)
- Endomicrobium trichonymphae: ilvD (B1GYS7; physiological direction left-to-right; by sequence model)
- Enterobacter sp. (strain 638): ilvD (A4WG37; physiological direction left-to-right; by sequence model)
- Erwinia tasmaniensis (strain DSM 17950 / CFBP 7177 / CIP 109463 / NCPPB 4357 / Et1/99): ilvD (B2VI72; physiological direction left-to-right; by sequence model)
- Escherichia coli (strain 55989 / EAEC): ilvD (B7L8B3; physiological direction left-to-right; by sequence model)
- Escherichia coli (strain ATCC 8739 / DSM 1576 / NBRC 3972 / NCIMB 8545 / WDCM 00012 / Crooks): ilvD (B1IWX5; physiological direction left-to-right; by sequence model)
- Escherichia coli (strain K12 / MC4100 / BW2952): ilvD (C4ZZ41; physiological direction left-to-right; by sequence model)
- Escherichia coli (strain SE11): ilvD (B6I4A8; physiological direction left-to-right; by sequence model)
- Escherichia coli (strain SMS-3-5 / SECEC): ilvD (B1LLU6; physiological direction left-to-right; by sequence model)

Enzyme classification: EC 4.2.1.9, dihydroxy-acid dehydratase
Gene Ontology function: GO:0004160 dihydroxy-acid dehydratase activity
Cross-references: EcoCyc DIHYDROXYMETVALDEHYDRAT-RXN; MetaCyc DIHYDROXYMETVALDEHYDRAT-RXN; KEGG R05070
Rhea entry RHEA:27694. (part 1 of 3)
